# SsrA-binding protein
KEGG ortholog K03664
Symbol: smpB

Functional classification
KEGG Orthology (KO) > Not Included in Pathway or Brite > Unclassified: genetic information processing > Protein processing

Genes in model organisms
Escherichia coli K-12 MG1655: smpB
Bacillus subtilis subsp. subtilis 168: smpB
Mycobacterium tuberculosis H37Rv: smpB
Pseudomonas aeruginosa PAO1: smpB
Synechocystis sp. PCC 6803: smpB

Cross-references
COG: COG0691

References
Weis F et al. tmRNA-SmpB: a journey to the centre of the bacterial ribosome. EMBO J 29:3810-8 (2010) doi:10.1038/emboj.2010.252
Wiegert T and Schumann W. SsrA-mediated tagging in Bacillus subtilis. J Bacteriol 183:3885-9 (2001) doi:10.1128/JB.183.13.3885-3889.2001
